Pyrogallol (cpd00813) in ModelSEED biochemistry

formula C6H6O3, charge 0, mass 126.0; SMILES Oc1cccc(O)c1O; InChIKey WQGWDDDVZFFDIG-UHFFFAOYSA-N

Synonyms: 1,2,3-Benzenetriol; 1,2,3-Trihydroxybenzene; 1,2,3-benzenetriol; 1,2,3-trihydroxybenzene; C.I. 76515; C.I. Oxidation Base 32; C.I. oxidation base 32; Fouramine Brown AP

KEGG C01108; MetaCyc PYROGALLOL; ChEBI 16164

Formed in:
- H+ + Gallate => CO2 + Pyrogallol (rxn02324, EC 4.1.1.59)
- NADPH + O2 + H+ + Resorcin => H2O + NADP + Pyrogallol (rxn03564)
- NADH + O2 + 2 H+ + 2,3-Dihydroxybenzoate => H2O + NAD + CO2 + Pyrogallol (rxn23441, EC 1.14.13.-)
- O2 + 3-methoxycatechol + reduced [NADH--hemoprotein reductase] <=> H2O + Formaldehyde + H+ + Pyrogallol + oxidized [NADH--hemoprotein reductase] (rxn54288)
- Pyrogallol [inside] + Gallate [outside] <=> Pyrogallol [outside] + Gallate [inside] (rxn58506)
- NADH + O2 + H+ + Catechol => H2O + NAD + Pyrogallol (rxn60598)
Consumed in:
- O2 + Pyrogallol => 2 H+ + 4-Oxalocrotonate (rxn02323, EC 1.13.11.35)
- Pyrogallol <=> Phloroglucinol (rxn02992, EC 1.97.1.2)
- O2 + Pyrogallol => 2 H+ + (2Z)-5-oxohex-2-enedioate (rxn20645, EC 1.13.11.35)
- O2 + Pyrogallol => 2 H+ + 2-Hydroxymuconate (rxn23442, EC 1.13.11.-)
- O2 + Pyrogallol => 2 H+ + (2Z,4E)-2-hydroxyhexa-2,4-dienedioate (rxn40664, EC 1.13.11.35)